Organism: Solanum habrochaites (Wild tomato) (Lycopersicon hirsutum)

Member: (E,E)-germacrene B synthase, gene SSTLH1, UniProt Q9FQ27, EC 4.2.3.71
  (2E,6E)-farnesyl diphosphate = (1E,4E)-germacrene B + diphosphate [RHEA:25444] PMID:11090225
  Cofactors: Mg(2+), Mn(2+)
  Location: Cytoplasm
  Function: Involved in the biosynthesis of germacrene B.
Member: Sesquiterpene synthase 12, gene TPS12, UniProt G8H5M8, EC 4.2.3.106, 4.2.3.-, 4.2.3.104, 4.2.3.57, 4.2.3.15, 4.2.3.113
  (2E,6E)-farnesyl diphosphate => alpha-humulene + diphosphate [RHEA:31895] PMID:21818683
  (2E,6E)-farnesyl diphosphate => (-)-(E)-beta-caryophyllene + diphosphate [RHEA:28294] PMID:21818683
  (2Z,6Z)-farnesyl diphosphate => beta-bisabolene + diphosphate [RHEA:68524] PMID:21818683
  (2E)-geranyl diphosphate => terpinolene + diphosphate [RHEA:25500] PMID:21818683
  (2E)-geranyl diphosphate => limonene + diphosphate [RHEA:68640] PMID:21818683
  (2E)-geranyl diphosphate => beta-myrcene + diphosphate [RHEA:16965] PMID:21818683
  (2E)-geranyl diphosphate => (E)-beta-ocimene + diphosphate [RHEA:32691] PMID:21818683
  (2Z,6Z)-farnesyl diphosphate => (Z)-gamma-bisabolene + diphosphate [RHEA:68788] PMID:21818683
  (2Z,6Z)-farnesyl diphosphate => gamma-curcumene + diphosphate [RHEA:68784] PMID:21818683
  Cofactors: Mg(2+), Mn(2+)
  Evidence for the pathway: experimental (PMID:21818683)
Member: Sesquiterpene synthase 14a, gene TPS14a, UniProt G8H5M9, EC 4.2.3.47, 4.2.3.59, 4.2.3.-, 4.2.3.15
  (2E,6E)-farnesyl diphosphate => beta-bisabolene + diphosphate [RHEA:68528] PMID:21818683
  (2E,6E)-farnesyl diphosphate => (Z)-alpha-bisabolene + diphosphate [RHEA:68532] PMID:21818683
  (2E,6E)-farnesyl diphosphate => beta-acoradiene + diphosphate [RHEA:68520] PMID:21818683
  (2E,6E)-farnesyl diphosphate => (E)-gamma-bisabolene + diphosphate [RHEA:28298] PMID:21818683
  (2E,6E)-farnesyl diphosphate => (E)-beta-farnesene + diphosphate [RHEA:27425] PMID:21818683
  (2E,6E)-farnesyl diphosphate => (Z)-beta-farnesene + diphosphate [RHEA:68508] PMID:21818683
  (2E)-geranyl diphosphate => limonene + diphosphate [RHEA:68640] PMID:21818683
  (2E)-geranyl diphosphate => beta-myrcene + diphosphate [RHEA:16965] PMID:21818683
  Cofactors: Mg(2+), Mn(2+)
  Function: Sesquiterpene synthase involved in the biosynthesis of volatile compounds (PubMed:21818683). Mediates the conversion of (2E,6E)-farnesyl diphosphate ((EE)-FPP) into beta-bisabolene, beta-farnesene, (E)-gamma-bisabolene, beta-acoradiene, selinene and (Z)-alpha-bisabolene (PubMed:21818683). Low or no activity with (2Z,6Z)-farnesyl diphosphate ((ZZ)-FPP) (PubMed:21818683). Can act with a low efficiency as a monoterpene synthase with geranyl diphosphate (GPP) as substrate, thus producing beta-myrcene and limonene (PubMed:21818683).
  Evidence for the pathway: experimental (PMID:21818683)
Member: Sesquiterpene synthase 14b, gene TPS14b, UniProt G8H5N1, EC 4.2.3.79, 4.2.3.-, 4.2.3.47, 4.2.3.59, 4.2.3.15, 4.2.3.113
  (2E,6E)-farnesyl diphosphate => (E)-gamma-bisabolene + diphosphate [RHEA:28298] PMID:21818683
  (2Z,6Z)-farnesyl diphosphate => (E)-gamma-bisabolene + diphosphate [RHEA:68468] PMID:21818683
  (2Z,6Z)-farnesyl diphosphate => (E)-alpha-bisabolene + diphosphate [RHEA:68472] PMID:21818683
  (2Z,6Z)-farnesyl diphosphate => (Z)-beta-farnesene + diphosphate [RHEA:68504] PMID:21818683
  (2E,6E)-farnesyl diphosphate => (E)-beta-farnesene + diphosphate [RHEA:27425] PMID:21818683
  (2E,6E)-farnesyl diphosphate => (+)-thujopsene + diphosphate [RHEA:30375] PMID:21818683
  (2Z,6Z)-farnesyl diphosphate => (E)-beta-farnesene + diphosphate [RHEA:68544] PMID:21818683
  (2E,6E)-farnesyl diphosphate => (Z)-beta-farnesene + diphosphate [RHEA:68508] PMID:21818683
  (2Z,6Z)-farnesyl diphosphate => beta-acoradiene + diphosphate [RHEA:68516] PMID:21818683
  (2Z,6Z)-farnesyl diphosphate => alpha-acoradiene + diphosphate [RHEA:68512] PMID:21818683
  (2Z,6Z)-farnesyl diphosphate => beta-bisabolene + diphosphate [RHEA:68524] PMID:21818683
  (2E,6E)-farnesyl diphosphate => (-)-alpha-cedrene + diphosphate [RHEA:68536] PMID:21818683
  (2E,6E)-farnesyl diphosphate => beta-bisabolene + diphosphate [RHEA:68528] PMID:21818683
  (2E,6E)-farnesyl diphosphate => beta-acoradiene + diphosphate [RHEA:68520] PMID:21818683
  (2Z,6Z)-farnesyl diphosphate => (-)-alpha-cedrene + diphosphate [RHEA:68540] PMID:21818683
  (2E)-geranyl diphosphate => terpinolene + diphosphate [RHEA:25500] PMID:21818683
  (2E)-geranyl diphosphate => limonene + diphosphate [RHEA:68640] PMID:21818683
  (2E)-geranyl diphosphate => beta-myrcene + diphosphate [RHEA:16965] PMID:21818683
  Cofactors: Mg(2+), Mn(2+)
  Function: Sesquiterpene synthase involved in the biosynthesis of volatile compounds (PubMed:21818683). Mediates the conversion of (2E,6E)-farnesyl diphosphate ((EE)-FPP) into (+)-thujopsene, beta-bisabolene, alpha-cederene, beta-acoradiene, (E)-gamma-bisabolene, (Z)-alpha-bisabolene, (Z)-beta-farnesene and (E)-beta-farnesene, and of (2Z,6Z)-farnesyl diphosphate ((ZZ)-FPP) into (E)-gamma-bisabolene, (E)-alpha-bisabolene, (E)-beta-farnesene, (Z)-beta-farnesene, beta-bisabolene, beta-acoradiene and alpha-acoradiene (PubMed:21818683). Can act with a low efficiency as a monoterpene synthase with geranyl diphosphate (GPP) as substrate, thus producing beta-myrcene, limonene and terpinolene (PubMed:21818683).
  Evidence for the pathway: experimental (PMID:21818683)
Member: Sesquiterpene synthase 15a, gene TPS15a, UniProt P0DO48
  Cofactors: Mg(2+), Mn(2+)
  Function: Sesquiterpene synthase involved in the biosynthesis of volatile compounds (PubMed:21818683). No activity detected with geranyl diphosphate (GPP) and farnesyl diphosphate (FPP) as substrates (PubMed:21818683).
  Evidence for the pathway: experimental (PMID:21818683)
Member: Sesquiterpene synthase 15b, gene TPS15b, UniProt G8H5N2, EC 4.2.3.-
  (2E,6E)-farnesyl diphosphate => germacrene A + diphosphate [RHEA:25452] PMID:21818683
  Cofactors: Mg(2+), Mn(2+)
  Function: Sesquiterpene synthase involved in the biosynthesis of volatile compounds (PubMed:21818683). Mediates the conversion of (2E,6E)-farnesyl diphosphate (FPP) into germacrene A (PubMed:21818683).
  Evidence for the pathway: experimental (PMID:21818683)
Member: Sesquiterpene synthase 16, gene TPS16, UniProt P0DO47
  Cofactors: Mg(2+), Mn(2+)
  Function: Sesquiterpene synthase involved in the biosynthesis of volatile compounds (PubMed:21818683). No activity detected with geranyl diphosphate (GPP) and farnesyl diphosphate (FPP) as substrates (PubMed:21818683).
  Evidence for the pathway: experimental (PMID:21818683)
Member: Terpene synthase 17, gene TPS17, UniProt G8H5N0, EC 4.2.3.73, 4.2.3.47, 4.2.3.106, 4.2.3.-, 4.2.3.54, 4.2.3.81, 4.2.3.15, 4.2.3.114, 4.2.3.113
  (2E,6E)-farnesyl diphosphate => (+)-valencene + diphosphate [RHEA:29511] PMID:21818683
  (2E,6E)-farnesyl diphosphate => (E)-beta-farnesene + diphosphate [RHEA:27425] PMID:21818683
  (2E,6E)-farnesyl diphosphate => gamma-gurjunene + diphosphate [RHEA:68400] PMID:21818683
  (2Z,6Z)-farnesyl diphosphate => beta-bisabolene + diphosphate [RHEA:68524] PMID:21818683
  (2Z,6Z)-farnesyl diphosphate => (E)-gamma-bisabolene + diphosphate [RHEA:68468] PMID:21818683
  (2E)-geranyl diphosphate => limonene + diphosphate [RHEA:68640] PMID:21818683
  (2E)-geranyl diphosphate => beta-myrcene + diphosphate [RHEA:16965] PMID:21818683
  (2E)-geranyl diphosphate => (E)-beta-ocimene + diphosphate [RHEA:32691] PMID:21818683
  (2E)-geranyl diphosphate => terpinolene + diphosphate [RHEA:25500] PMID:21818683
  (2E)-geranyl diphosphate => gamma-terpinene + diphosphate [RHEA:32559] PMID:21818683
  (2Z,6Z)-farnesyl diphosphate => (Z)-gamma-bisabolene + diphosphate [RHEA:68788] PMID:21818683
  (2E,6E)-farnesyl diphosphate => (1S,5S,6R)-alpha-bergamotene + diphosphate [RHEA:31427] PMID:21818683
  (2Z,6Z)-farnesyl diphosphate => (1S,5S,6S)-alpha-bergamotene + diphosphate [RHEA:30471] PMID:21818683
  Cofactors: Mg(2+), Mn(2+)
  Function: Sesquiterpene synthase involved in the biosynthesis of volatile compounds (PubMed:21818683). Mediates the conversion of (2E,6E)-farnesyl diphosphate (FPP) into gamma-gurjunene, (E)-beta-farnesene and (+)-valencene, and of (2Z,6Z)-farnesyl diphosphate ((ZZ)-FPP) into (E)-alpha-bergamotene and (Z)-gamma-bisabolene as well as beta-bisabolene, (Z)-alpha-bergamotene and (E)-gamma-bisabolene to a lower extent (PubMed:21818683). Can act with a low efficiency as a monoterpene synthase with geranyl diphosphate (GPP) as substrate, thus producing beta-myrcene, (E)-beta-ocimene, limonene, terpinolene, gamma-terpinene and (Z)-beta-ocimene (PubMed:21818683).
  Evidence for the pathway: experimental (PMID:21818683)
Member: Terpene synthase 9, gene TPS9, UniProt G8H5M7, EC 4.2.3.71, 4.2.3.-, 4.2.3.15, 4.2.3.113
  (2E,6E)-farnesyl diphosphate => (1E,4E)-germacrene B + diphosphate [RHEA:25444] PMID:21818683
  (2E)-geranyl diphosphate => terpinolene + diphosphate [RHEA:25500] PMID:21818683
  (2E)-geranyl diphosphate => limonene + diphosphate [RHEA:68640] PMID:21818683
  (2E)-geranyl diphosphate => beta-myrcene + diphosphate [RHEA:16965] PMID:21818683
  (2Z,6Z)-farnesyl diphosphate => germacrene A + diphosphate [RHEA:68776] PMID:21818683
  (2Z,6Z)-farnesyl diphosphate => alpha-humulene + diphosphate [RHEA:68780] PMID:21818683
  Cofactors: Mg(2+), Mn(2+)
  Function: Sesquiterpene synthase involved in the biosynthesis of volatile compounds (PubMed:21818683). Mediates the conversion of (2E,6E)-farnesyl diphosphate (FPP) into (1E,4E)-germacrene B, but also smaller amounts of germacrene A and C, and of (2Z,6Z)-farnesyl diphosphate ((ZZ)-FPP) into alpha-humulene, germacrene A and germacrene B (PubMed:21818683). Can act with a low efficiency as a monoterpene synthase with geranyl diphosphate (GPP) as substrate, thus producing beta-myrcene, limonene and terpinolene (PubMed:21818683).
  Evidence for the pathway: experimental (PMID:21818683)

Pathway: terpenoid biosynthesis (secondary metabolite biosynthesis) in Solanum habrochaites (Wild tomato) (Lycopersicon hirsutum).
